MNXR156966: Exchange of 1-Arachidonoyl-Glycero-3-Phosphocholine

Reaction: 1-(5Z,8Z,11Z,14Z-eicosatetraenoyl)-sn-glycero-3-phosphocholine (MNXM167078) [side 1] = 1-(5Z,8Z,11Z,14Z-eicosatetraenoyl)-sn-glycero-3-phosphocholine (MNXM167078) [side 2]
Mass and charge balanced. Transport between compartments.
Compounds:
- 1-(5Z,8Z,11Z,14Z-eicosatetraenoyl)-sn-glycero-3-phosphocholine (MNXM167078; chebi:74344), C28H50NO7P, charge 0, SMILES CCCCC/C=C\C/C=C\C/C=C\C/C=C\CCCC(=O)OC[C@@H](O)COP(=O)([O-])OCC[N+](C)(C)C

The same reaction in each source database:
- BiGG EX_pcholar_hs_e (Exchange of 1-Arachidonoyl-Glycero-3-Phosphocholine): 1-Arachidonoyl-Glycero-3-Phosphocholine [model boundary] = 1-Arachidonoyl-Glycero-3-Phosphocholine [extracellular]
- BiGG PCHOLAR_HSt1e (Transport of 1-Arachidonoyl-Glycero-3-Phosphocholine, Vescicular): 1-Arachidonoyl-Glycero-3-Phosphocholine [cytosol] = 1-Arachidonoyl-Glycero-3-Phosphocholine [extracellular]
